MYL1: innate immunity interactions
Curated in InnateDB. Organism: Homo sapiens.

IL7R interacts with MYL1 (physical association). anti bait coimmunoprecipitation, CD4-positive helper T cell, PMID 20167604